Equation: L-hyoscyamine + 2-oxoglutarate + O2 = (6S)-6-hydroxyhyoscyamine + succinate + CO2
Left side:
- L-hyoscyamine [(S)-atropinium]: CHEBI:58164; formula C17H24NO3, charge 1; SMILES C[NH+]1[C@@H]2CC[C@H]1C[C@@H](OC(=O)[C@H](CO)c1ccccc1)C2
- 2-oxoglutarate [2-oxoglutarate(2−)]: CHEBI:16810; formula C5H4O5, charge -2; SMILES O=C([O-])CCC(=O)C(=O)[O-]
- O2 [dioxygen]: CHEBI:15379; formula O2, charge 0; SMILES O=O
Right side:
- (6S)-6-hydroxyhyoscyamine [(6S)-6-hydroxyhyoscyaminium]: CHEBI:57459; formula C17H24NO4, charge 1; SMILES C[NH+]1[C@H]2C[C@H](OC(=O)C(CO)c3ccccc3)C[C@@H]1[C@@H](O)C2
- succinate [succinate(2−)]: CHEBI:30031; formula C4H4O4, charge -2; SMILES O=C([O-])CCC(=O)[O-]
- CO2 [carbon dioxide]: CHEBI:16526; formula CO2, charge 0; SMILES O=C=O
Reaction SMILES (left to right): C[NH+]1[C@@H]2CC[C@H]1C[C@@H](OC(=O)[C@H](CO)C1=CC=CC=C1)C2.O=C([O-])CCC(=O)C(=O)[O-].O=O>>C[NH+]1[C@H]2C[C@H](OC(=O)C(CO)C3=CC=CC=C3)C[C@@H]1[C@@H](O)C2.O=C([O-])CCC(=O)[O-].O=C=O
Status: approved, chemically balanced.

Enzymes curated in Swiss-Prot (2 proteins, 2 organisms):
- Atropa belladonna (Belladonna) (Deadly nightshade): H6H (Q9XJ43; physiological direction left-to-right; experimental; PMID:39172701)
- Hyoscyamus niger (Black henbane): H6H (P24397; physiological direction left-to-right; by similarity)

Literature: PMID:2033047, PMID:16664866

Enzyme classification: EC 1.14.11.11, hyoscyamine (6S)-dioxygenase
Gene Ontology function: GO:0047998 hyoscyamine (6S)-dioxygenase activity
Cross-references: MetaCyc HYOSCYAMINE-6-DIOXYGENASE-RXN; KEGG R03812
Rhea entry RHEA:12629.
